# NrdR regulon

Organism: Yersinia pestis KIM
Source: RegPrecise 3
Regulator type: Transcription factor
Regulation mode: repressor
Size: 5 genes in 3 operons
Method: comparative genomics reconstruction; positions are relative to the first gene's start codon

Regulated operons:
Operon nrdA-nrdB-yfaE
  Sites: ACTCACTATCTTGTTA at -165 (score 3); CCACTATATATTGTGT at -132 (score 5.5)
  nrdA (y2974): Ribonucleotide reductase of class Ia (aerobic), alpha subunit (EC 1.17.4.1)
  nrdB (y2975): Ribonucleotide reductase of class Ia (aerobic), beta subunit (EC 1.17.4.1)
  yfaE (y2976): ferredoxin
Operon nrdH
  Sites: TAACTACATGTAGTGT at -171 (score 5.2); GCACTACATATAGTAT at -140 (score 5.3)
  nrdH (y1225): Glutaredoxin-like protein NrdH, required for reduction of Ribonucleotide reductase class Ib
Operon nrdD
  Sites: TACCCATATATAGTGT at -142 (score 5.1); CATCTATATGTAGTAG at -111 (score 4.7)
  nrdD (y0733): Ribonucleotide reductase of class III (anaerobic), large subunit (EC 1.17.4.2)

Biological process: Ribonucleotide reductases
Effector: Deoxyribonucleotides
Regulator family: NrdR
Regulator locus tag: y0999
Regulog: NrdR - Enterobacteriales
